EC 3.5.3.15: protein-arginine deiminase

Reaction catalysed:
- L-arginyl-[protein] + H2O = L-citrullyl-[protein] + NH4(+)
Other names: PAD
Comments:
- Also acts on N-acyl-L-arginine and, more slowly, on L-arginine esters.
Class: Hydrolases (EC 3.-.-.-) > Acting on carbon-nitrogen bonds, other than peptide bonds (EC 3.5.-.-) > In linear amidines (EC 3.5.3.-)
Rhea reactions: L-arginyl-[protein] + H2O = L-citrullyl-[protein] + NH4(+) (RHEA:18089)
Cofactors recorded on its proteins: Ca(2+) (13)

Swiss-Prot proteins (13 in 4 organisms):
- Homo sapiens (Human): PADI1 (Q9ULC6), PADI2 (Q9Y2J8), PADI3 (Q9ULW8), PADI4 (Q9UM07)
- Mus musculus (Mouse): Padi1 (Q9Z185), Padi2 (Q08642), Padi3 (Q9Z184), Padi4 (Q9Z183)
- Ovis aries (Sheep): PADI3 (O02849)
- Rattus norvegicus (Rat): Padi1 (O88806), Padi2 (P20717), Padi3 (P70708), Padi4 (O88807)
